Left side:
- hexadecanoyl-AMP [hexadecanoyl-AMP(1−)]: CHEBI:83627; formula C26H43N5O8P, charge -1; SMILES CCCCCCCCCCCCCCCC(=O)OP(=O)([O-])OC[C@H]1O[C@@H](n2cnc3c(N)ncnc32)[C@H](O)[C@@H]1O
- holo-[(hydroxy)phthioceranic acid synthase]: GENERIC:15305; reactive part O-(pantetheine-4'-phosphoryl)-L-serine residue (CHEBI:64479)
Right side:
- hexadecanoyl-[(hydroxy)phthioceranic acid synthase]: GENERIC:15244; reactive part O-(S-hexadecanoylpantetheine-4'-phosphoryl)-L-serine residue (CHEBI:78483)
- AMP [adenosine 5'-monophosphate(2−)]: CHEBI:456215; formula C10H12N5O7P, charge -2; SMILES Nc1ncnc2c1ncn2[C@@H]1O[C@H](COP(=O)([O-])[O-])[C@@H](O)[C@H]1O
- H(+) [hydron]: CHEBI:15378; formula H, charge 1; SMILES [H+]
Reaction SMILES (left to right): CCCCCCCCCCCCCCCC(=O)OP(=O)([O-])OC[C@H]1O[C@@H](N2C=NC3=C2N=CN=C3N)[C@H](O)[C@@H]1O.*N[C@@H](COP(=O)([O-])OCC(C)(C)[C@@H](O)C(=O)NCCC(=O)NCCS)C(*)=O>>*N[C@@H](COP(=O)([O-])OCC(C)(C)[C@@H](O)C(=O)NCCC(=O)NCCSC(=O)CCCCCCCCCCCCCCC)C(*)=O.NC1=NC=NC2=C1N=CN2[C@@H]1O[C@H](COP(=O)([O-])[O-])[C@@H](O)[C@H]1O.[H+]
Status: approved, chemically balanced.

Literature: PMID:17389997, PMID:17768256

These participants make up RHEA:59172: hexadecanoyl-AMP + holo-[(hydroxy)phthioceranic acid synthase] = hexadecanoyl-[(hydroxy)phthioceranic acid synthase] + AMP + H(+)
Cross-references: MetaCyc RXN-18540; KEGG R12397
Comment: RHEA:59172 part of RHEA:59164
Specific form of: hexadecanoyl-AMP + holo-[ACP] = hexadecanoyl-[ACP] + AMP + H(+) (RHEA:63624)
